Subunit: NR2C2
Organism: Homo sapiens

Complexes listed under this subunit:
C9JGY8, NR2C2 [PDB; PDB:7xva]
NR2C2 x2 [PDB; PDB:3p0u, PDB:7xv6, PDB:7xv8, PDB:7xv9]